Data on one enzyme class from the literature (BRENDA)

Ishino, S.; Nishi, Y.; Oda, S.; Uemori, T.; Sagara, T.; Takatsu, N.; Yamagami, T.; Shirai, T.; Ishino, Y. Identification of a mismatch-specific endonuclease in hyperthermophilic Archaea (2016), Nucleic Acids Res., 44, 2977-2986 .
Organisms: Thermococcus kodakarensis, Thermococcus kodakarensis ATCC BAA-918
Natural substrates and products: DNA + H2O -> ? (by cleavage of the double-strand the enzyme initiates a mismatch repair process. The enzyme specifically cleaves both strands of double-stranded DNA into 5'-protruding forms, with the mismatched base pair in the central position. EndoMS cleaves G/T, G/G, T/T, T/C and A/G mismatches, with preference for G/T, G/G and T/T. It has very little or no effect on C/C, A/C and A/A mismatches) [Thermococcus kodakarensis, Thermococcus kodakarensis ATCC BAA-918]
Substrates and products: DNA + H2O -> ? (the enzyme specifically cleaves both strands of double-stranded DNA into 5'-protruding forms, with the mismatched base pair in the central position. EndoMS cleaves G/T, G/G, T/T, T/C and A/G mismatches, with more preference for G/T, G/G and T/T. It has very little or no effect on C/C, A/C and A/A mismatches) [Thermococcus kodakarensis, Thermococcus kodakarensis ATCC BAA-918]; dsDNA containing a one-base insertion/deletion is cleaved less efficiently than a mismatched DNA, and two and three-base insertions/deletions are not the target of the enzyme [Thermococcus kodakarensis, Thermococcus kodakarensis ATCC BAA-918]
Function: physiological function (the enzyme initiates a mismatch repair process) [Thermococcus kodakarensis]
Subunits: dimer (2 * 28595, calculated from sequence, SDS-PAGE) [Thermococcus kodakarensis]
Molecular weight: 28595 Da (monomer, calculated from sequence) [Thermococcus kodakarensis]; 60200 Da (gel filtration) [Thermococcus kodakarensis]
pH range: 6-11 [Thermococcus kodakarensis]
Temperature optimum: 60 °C (the optimal temperature of the reaction is around 60°C) [Thermococcus kodakarensis]
Thermal stability: 80 °C (80% of the activity remains after 30 min at 80°C) [Thermococcus kodakarensis]
Stability: activity is distinctly salt-resistant in vitro [Thermococcus kodakarensis]
Cloning: expression in Escherichia coli BL21 [Thermococcus kodakarensis]
Application: molecular biology (the thermostable mismatch-specific endonuclease will be applicable to genetic engineering techniques) [Thermococcus kodakarensis]

Nakae, S.; Hijikata, A.; Tsuji, T.; Yonezawa, K.; Kouyama, K.I.; Mayanagi, K.; Ishino, S.; Ishino, Y.; Shirai, T. Structure of the EndoMS-DNA complex as mismatch restriction endonuclease (2016), Structure, 24, 1960-1971 .
Organisms: Thermococcus kodakarensis, Thermococcus kodakarensis ATCC BAA-918
Natural substrates and products: DNA + H2O -> ? (the enzyme acts in mismatch repair) [Thermococcus kodakarensis, Thermococcus kodakarensis ATCC BAA-918]
Substrates and products: DNA + H2O -> ? (the enzyme specifically cleaves double-stranded DNA containing mismatched bases. The complex structure of the enzyme dimer with dsDNA reveals that the mismatched bases are flipped out into binding sites) [Thermococcus kodakarensis, Thermococcus kodakarensis ATCC BAA-918]
Function: physiological function (the enzyme acts in mismatch repair) [Thermococcus kodakarensis]
Variants: D165A (the DNA cleavage reaction of the enzyme in the crystals is inhibited by replacing Asp165, one of the putative catalytic sites, with Ala) [Thermococcus kodakarensis]
Crystal structure: the structures of TkoEndoMS in complex with dsDNA substrates and in unbound (apo) form are determined at a maximum 2.4 A resolution with X-ray crystallography. The crystals of apo TkoEndoMS are grown in a stock solution (50 mM Tris-HCl [pH 8.0], 0.1 mM EDTA, 0.5 mM DDT, 10% [w/v] glycerol, 0.6 M NaCl, and 445 mM TkoEndoMS) stored at 4°C. The DNA cleavage reaction of the enzyme in the crystals is inhibited by replacing Asp165, one of the putative catalytic sites, with Ala [Thermococcus kodakarensis]
Cloning: mutant enzyme D165A [Thermococcus kodakarensis]
Purification: mutant enzyme D165A [Thermococcus kodakarensis]

Enzyme: EC 3.1.21.B3: TK1898.
Ishino 2016, Protein: nucS (Q5JER9) [Thermococcus kodakarensis, Thermococcus kodakarensis ATCC BAA-918]
Ishino 2016, Names used: endonuclease NucS [Thermococcus kodakarensis]; TK1898 [Thermococcus kodakarensis]
Nakae 2016, Protein: nucS (Q5JER9) [Thermococcus kodakarensis, Thermococcus kodakarensis ATCC BAA-918]
Nakae 2016, Names used: endonuclease NucS [Thermococcus kodakarensis]; TK1898 [Thermococcus kodakarensis]; TkEndoMS [Thermococcus kodakarensis]